yangonin
Homo sapiens, Comparative Toxicogenomics Database, MeSH C110481

Yangonin results in decreased activity of protein:
- CES1 (PMID 35278473)

Interactions in context:
- yangonin inhibits the reaction [[CES1 protein results in increased metabolism of Oseltamivir] which results in increased abundance of oseltamivir carboxylate] (PMID 35278473)
- yangonin binds to and results in increased activity of NR1H4 protein (PMID 29660435)
